Equation: (2Z,6E)-farnesyl diphosphate + 9 isopentenyl diphosphate = di-trans,nona-cis-dodecaprenyl diphosphate + 9 diphosphate
Left side:
- (2Z,6E)-farnesyl diphosphate [2-cis,6-trans-farnesyl diphosphate(3−)]: CHEBI:162247; formula C15H25O7P2, charge -3; SMILES CC(C)=CCC/C(C)=C/CC/C(C)=C\COP(=O)([O-])OP(=O)([O-])[O-]
- 9 x isopentenyl diphosphate [isopentenyl diphosphate(3−)]: CHEBI:128769; formula C5H9O7P2, charge -3; SMILES C=C(C)CCOP(=O)([O-])OP(=O)([O-])[O-]
Right side:
- di-trans,nona-cis-dodecaprenyl diphosphate [ditrans,polycis-dodecaprenyl diphosphate(3−)]: CHEBI:60386; formula C60H97O7P2, charge -3; SMILES CC(C)=CCC/C(C)=C/CC/C(C)=C/CC/C(C)=C\CC/C(C)=C\CC/C(C)=C\CC/C(C)=C\CC/C(C)=C\CC/C(C)=C\CC/C(C)=C\CC/C(C)=C\CC/C(C)=C\COP(=O)([O-])OP(=O)([O-])[O-]
- 9 x diphosphate [diphosphate(3−)]: CHEBI:33019; formula HO7P2, charge -3; SMILES O=P([O-])([O-])OP(=O)([O-])O
Reaction SMILES (left to right): CC(C)=CCC/C(C)=C/CC/C(C)=C\COP(=O)([O-])OP(=O)([O-])[O-].C=C(C)CCOP(=O)([O-])OP(=O)([O-])[O-].C=C(C)CCOP(=O)([O-])OP(=O)([O-])[O-].C=C(C)CCOP(=O)([O-])OP(=O)([O-])[O-].C=C(C)CCOP(=O)([O-])OP(=O)([O-])[O-].C=C(C)CCOP(=O)([O-])OP(=O)([O-])[O-].C=C(C)CCOP(=O)([O-])OP(=O)([O-])[O-].C=C(C)CCOP(=O)([O-])OP(=O)([O-])[O-].C=C(C)CCOP(=O)([O-])OP(=O)([O-])[O-].C=C(C)CCOP(=O)([O-])OP(=O)([O-])[O-]>>CC(C)=CCC/C(C)=C/CC/C(C)=C/CC/C(C)=C\CC/C(C)=C\CC/C(C)=C\CC/C(C)=C\CC/C(C)=C\CC/C(C)=C\CC/C(C)=C\CC/C(C)=C\CC/C(C)=C\COP(=O)([O-])OP(=O)([O-])[O-].O=P([O-])([O-])OP(=O)([O-])O.O=P([O-])([O-])OP(=O)([O-])O.O=P([O-])([O-])OP(=O)([O-])O.O=P([O-])([O-])OP(=O)([O-])O.O=P([O-])([O-])OP(=O)([O-])O.O=P([O-])([O-])OP(=O)([O-])O.O=P([O-])([O-])OP(=O)([O-])O.O=P([O-])([O-])OP(=O)([O-])O.O=P([O-])([O-])OP(=O)([O-])O
Status: approved, chemically balanced.

Enzymes curated in Swiss-Prot (1 proteins, 1 organisms):
- Thermobifida fusca (strain YX): Tfu_0853 (Q47RM6; experimental; PMID:19447338)

Literature: PMID:19447338

Enzyme classification: EC 2.5.1.88, trans,polycis-polyprenyl diphosphate synthase [(2Z,6E)-farnesyl diphosphate specific]
Cross-references: MetaCyc RXN-11487
Rhea entry RHEA:27602.
